MNXR133704: muramoylpentapeptide carboxypeptidase

Reaction: D-alanine + UDP-N-acetylmuramoyl-L-alanyl-D-isoglutamyl-L-lysyl-D-alanine = UDP-N-acetylmuramoyl-L-alanyl-D-isoglutamyl-L-lysyl-D-alanyl-D-alanine + H2O
Not balanced or not checked.
EC numbers: 3.4.17.8 (muramoylpentapeptide carboxypeptidase)

The same reaction in each source database:
- SABIO-RK 8126: H2O + UDP-N-acetylmuramoyl-L-alanyl-D-isoglutamyl-L-lysyl-D-alanyl-D-alanine = D-Alanine + UDP-N-acetylmuramoyl-L-alanyl-D-isoglutamyl-L-lysyl-D-alanine
